A mathematical model


Rules and equations
- d(ADHC)/dt = (ADH - ADHC) / (tu * ADHTC)
- ADHNA1 = (CNA - CNR) / (142 - CNR)
- ADHNA = {0 if ADHNA1 < 0; otherwise ADHNA1}
- ADHPA = {ADHPUL if PA1 > ADHPUL; otherwise PA1}
- ADHPR = (ADHPUL - ADHPA)^2 * ADHPAM
- ADH1 = ADHNA + ADHPR + ADHINF
- ADH = {0 if ADH1 < 0; otherwise ADH1}
- ADHMV1 = ADHVUL - (ADHVUL - 1) / ((ADHVLL - 1) / (ADHVLL - ADHVUL) * (ADHC - 1) + 1)
- ADHMV = {ADHVLL if ADHMV1 < ADHVLL; otherwise ADHMV1}
- ADHMK1 = ADHKUL - (ADHKUL - 1) / ((ADHKLL - 1) / (ADHKLL - ADHKUL) * (ADHC - 1) + 1)
- ADHMK = {ADHKLL if ADHMK1 < ADHKLL; otherwise ADHMK1}

Parameters
CNA = 142.035; PA1 = 103.525; ADHC = 1; CNR = 139; ADHPUL = 85; ADHPAM = 0.3; ADHINF = 0; ADHTC = 15; ADHVUL = 2.5; ADHVLL = 0.93617; ADHKLL = 0.2; ADHKUL = 5
tu (time_unit) = 1 time

This is Guyton1972_AntidiureticHormone (BioModels MODEL0911309080).

Publication: PMID 4334846

This a model from the article:
Circulation: overall regulation.
Guyton AC, Coleman TG, Granger HJ. Annu Rev Physiol 1972;34:13-46 4334846 ,
Abstract:
No abstract available
This model was taken from the CellML repository and automatically converted to SBML.
The original model was: Guyton AC, Coleman TG, Granger HJ. (2008) - version02
The original CellML model was created by:
Terkildsen, Jonna,
The University of Auckland
Auckland Bioengineering Institute